Organism: Mus musculus
Source: CORUM 5.0

Subunits:
1. Grb2
2. Ret
3. Shc1

Complex: Grb2-Ret-Shc1 complex